2-Napthyloxyacetic acid
KEGG compound C18750

## Properties
* Formula: C12H10O3
* Exact mass: 202.063
* Mol weight: 202.206

## Classification
* Pesticides > Pesticides > Plant growth regulators > Auxins

## Cross-references
* CAS: 120-23-0
* PubChem: 124489424
* ChEBI: 50397
